Receptor: Glrb
Organism: Mus musculus
Protein name: Glycine receptor subunit beta

Ligands in cell-cell communication lists:
- Gly (made or released through Shmt1+Shmt2+Slc32a1): listed by NeuronChatDB; Neurotransmitter
- Glycine: listed by MEBOCOST; metabolite receptor
- Taurine: listed by MEBOCOST; metabolite receptor
- Zinc: listed by MEBOCOST; metabolite receptor